MYG1 (Homo sapiens): relations recorded in Comparative Toxicogenomics Database
Gene-to-gene relations here were derived automatically, often by joining two papers through a shared chemical. They need not mean that one gene acts on the other.

MYG1 has its expression controlled by FGF2 [PMID 37664457].
MYG1 is affected by 2,2',4,4'-Tetrabromodiphenyl ether [PMID 31675489]; 2,4-dibromophenyl 2,4,6-tribromophenyl ether [PMID 31675489]; 4,4'-sulfonyldiphenol [PMID 31945527, 34186270]; aristolochic acid A [PMID 33212167]; bisphenol A [PMID 34186270]; cyclosporin A [PMID 25562108, 27989131]; diethylstilbestrol [PMID 36621641]; ivermectin [PMID 32959892]; paracetamol [PMID 25704631, 33387578]; tunicamycin [PMID 22378314]; urethane [PMID 28818685].